Reaction: DNA cytosine (MNXM1092898) + S-adenosyl-L-methionine (MNXM1363767) = S-adenosyl-L-homocysteine (MNXM1102167) + DNA 5-methylcytosine (MNXM729220)
Not balanced or not checked.
Compounds:
- DNA cytosine (MNXM1092898; biggM:dnacyt)
- S-adenosyl-L-methionine (MNXM1363767; chebi:59789), C15H23N6O5S, charge 1, SMILES C[S+](CC[C@H]([NH3+])C(=O)[O-])C[C@H]1O[C@@H](N2C=NC3=C2N=CN=C3N)[C@H](O)[C@@H]1O
- S-adenosyl-L-homocysteine (MNXM1102167; chebi:57856), C14H20N6O5S, charge 0, SMILES NC1=NC=NC2=C1N=CN2[C@@H]1O[C@H](CSCC[C@H]([NH3+])C(=O)[O-])[C@@H](O)[C@H]1O
- DNA 5-methylcytosine (MNXM729220; biggM:dna5mtc), C20H32N3O17P3*2, charge 0, SMILES [*][C@H]1C[C@H](OP(=O)(O)OC[C@H]2O[C@@H](N3C=C(C)C(N)=NC3=O)C[C@@H]2OP(=O)(O)OC[C@H]2O[C@@H]([*])C[C@@H]2O)[C@@H](COP(=O)(O)O)O1

The same reaction in each source database:
- BiGG: S-Adenosyl-L-homocysteine + H+ + DNA 5-methylcytosine = S-Adenosyl-L-methionine + DNA cytosine

Names: DNA (cytosine-5-)-methyltransferase

Source identifiers: BiGG DNAMTn3r
MetaNetX MNXR155967
